EC 3.2.1.1: alpha-amylase (BRENDA) (part 48 of 48)

Names used (continued):
- BGTG-1; Blattella germanica [Saltzmann 2006, Myers 2018]
- BH072alpha-amylase; Bacillus amyloliquefaciens [Du 2018]
- BHA; Sutcliffiella halmapala [Lyhne-Iversen 2006]
- BiLA; Bifidobacterium longum [Lee 2016]
- BLA; Bacillus amyloliquefaciens, Bacillus licheniformis [Fitter 2001, Fitter 2004, Yoon 2005, Ghalanbor 2008]
- Blamy-I; Bacillus licheniformis [Roy 2015]
- bllj_0710; Bifidobacterium longum [Lee 2016]
- BMA.2; Bacillus mojavensis [Hmidet 2010]
- BSA-2; Bacillus subtilis [Mitsuiki 2005]
- Bsamy-I; Bacillus subtilis [Das 2004]
- BSTA; Geobacillus stearothermophilus [Suvd 2001, Bijttebier 2007]
- Ca2+-independent alpha-amylase gt; Geobacillus thermoleovorans [Uma Maheswar Rao 2008]
- CcAmy; Callosobruchus chinensis [Channale 2016]
- CCAP; Periplaneta americana [Sakai 2004]
- cold-active alpha-amylase; Bacillus sp. dsh19-1, Microbacterium foliorum, Bacillus subtilis, Pseudoalteromonas sp. 2-3 [Dou 2018, Roohi 2018, Arabaci 2018, Sanchez 2019]
- cold-adapted alpha-amylase; Arthrobacter agilis, Wangia sp. C52 [Kim 2017, Homaei 2016]
- ComA; Corallococcus sp. EGB [Zhou 2018]
- crustacean cardioactive peptide; Periplaneta americana [Sakai 2004]
- endo-1,4-alpha-D-glucan glucanohydrolase; Haloterrigena turkmenica [Santorelli 2016]
- endo-1,4-alpha-D-glucan glucohydrolase; Bacillus amyloliquefaciens, uncultured bacterium [Priyadharshini 2010a, Yang 2016]
- endo-1,4-alpha-D-glucanohydrolase; Bacillus subtilis [Arabaci 2018]
- FORILASE NTL alpha-amylase; Aspergillus niger [Toledo 2007]
- Fungamyl 800 L; Aspergillus oryzae [Graber 1989]
- G6-amylase; Klebsiella pneumoniae [Momma 2004]
- GH13Amy-1; Helicoverpa armigera [Bhide 2015]
- GH13Amy-2; Helicoverpa armigera [Bhide 2015]
- Gt-amy; Geobacillus thermoleovorans [Parashar 2016]
- HaAmy1; Helicoverpa armigera [Bhide 2015]
- HaAmy2; Helicoverpa armigera [Bhide 2015]
- haloalkaline alpha-amylase; Zunongwangia profunda [Homaei 2016]
- HAS (human salivary alpha-amylase); Homo sapiens [Gyemant 2009]
- HdAmyI; Haliotis discus discus [Nikapitiya 2009]
- HPA; Homo sapiens [Rydberg 2002, Li 2005]
- HSA; Homo sapiens [Fisher 2006, Kandra 2005, Yoon 2005, Zhao 2018]
- HSAmy; Homo sapiens [Ragunath 2008]
- HSAmy-ar (multiple mutant enzyme); Homo sapiens [Ragunath 2008]
- htur2110; Haloterrigena turkmenica [Santorelli 2016]
- human salivary alpha-amylase (commercial preparation); Homo sapiens [Gyemant 2009]
- hyperthermophilic alpha-amylase (classified in family 13 of the glucosyl hydrolase superfamily); Pyrococcus woesei [Konsoula 2008]
- KRA; Bacillus sp. KR-8104 [Alikhajeh 2007]
- LAMY; Bacillus sp. (in: Bacteria) [Igarashi 1998, Ikawa 1998]
- liquozyme (commercial preparation, free and immobilzed enzyme, covalently bound to calcium alginate matrix); Bacillus licheniformis [Tee 2009]
- LLF-alpha-amylase; Sus scrofa [Wang 2018]
- Low pI alpha-amylase; Hordeum vulgare [Bozonnet 2007]
- MalA; Haloarcula japonica [Onodera 2013]
- maltogenic amylase; Corallococcus sp. EGB [Zhou 2018]
- maltogenic amylase (UniProt); Parageobacillus caldoxylosilyticus [Homaei 2016]
- maltohexaose-producing alpha-amylase; Klebsiella pneumoniae [Momma 2004]
- maltotriose-producing alpha-amylase; Sclerotinia sclerotiorum [Ben Abdelmalek-Khedher 2008]
- MAmy; Musa acuminata [Junior 2006]
- MJA1; Methanocaldococcus jannaschii [Li 2004]
- N8 alpha-amylase; Bacillus subtilis [Arabaci 2018]
- neutral amylase; Aspergillus niger [Suganuma 2007]
- PFTA; Pyrococcus furiosus [Yang 2004]
- PPA; Sus scrofa [D'Amico 2003, Yoon 2005, Zhuo 2004, Bijttebier 2007, Gopal 2008, Larson 2010]
- PPA-I (isoform); Sus scrofa [Gopal 2008]
- PPA-I (isozyme); Sus scrofa [Narita 2009]
- PPA-II (isoform); Sus scrofa [Gopal 2008]
- PPA-II (isozyme); Sus scrofa [Narita 2009]
- psychrophilic alpha amylase (UniProt); Pseudoalteromonas sp. 2-3 [Sanchez 2019]
- raw-starch-digesting alpha-amylase; Aspergillus awamori [Matsubara 2004]
- RB5AMG_01539; Ruminococcus bromii [Jung 2019]
- Rbamy5; Ruminococcus bromii [Jung 2019]
- RBLA; Bacillus subtilis [Mitsuiki 2005]
- RBSA-1; Bacillus subtilis [Mitsuiki 2005]
- ROAmy; Rhizopus arrhizus [Li 2018]
- Ruminococcus bromii intermediary alpha-amylase 5; Ruminococcus bromii [Jung 2019]
- Saci_1162 (locus name); Sulfolobus acidocaldarius [Ellen 2009, Choi KH 2015]
- salt-tolerant alpha-amylase; Zunongwangia profunda, Bacillus sp. ALSHL3 [Homaei 2016]
- ScAmy43; Sclerotinia sclerotiorum [Ben Abdelmalek-Khedher 2008]
- Sfamy; Saccharomycopsis fibuligera [Hostinova 2010]
- SSO1172 (locus name); Saccharolobus solfataricus [Worthington 2003]
- SusG; Bacteroides thetaiotaomicron [Koropatkin 2010]
- TAA; Aspergillus oryzae [Siddiqui 2010]
- TaAmy3; Triticum aestivum [Ral 2016]
- TcAmy; Tribolium castaneum [Channale 2016]
- TdAmyA; Thermomyces dupontii [Wang 2019]
- tergal gland protein-1; Blattella germanica [Myers 2018]
- TfAmy48; Tepidimonas fonticaldi [Allala 2019]
- thermostable alpha-amylase (free and immobilzed enzyme, covalently bound to calcium alginate matrix); Bacillus licheniformis [Tee 2009]
- TO_amyl; Thermococcus onnurineus [Lim 2007]
- Tp-AmyS; Thermotoga petrophila [Hameed 2017]
- TVA II; Thermoactinomyces vulgaris [Mizuno 2004]
- VAAmy1; Vigna angularis [Mar 2003]
- VAAmy2; Vigna angularis [Mar 2003]
- VrAmy; Vigna radiata [Tripathi 2008]
- ZSA; Zabrotes subfasciatus [Pelegrini 2006]

Organism:
- Cardamine battagliae [Conforti 2008]
- hog; Sus scrofa [Tajiri 1983]
- isolate L1711, several isozymes; Bacillus sp. (in: Bacteria) [Bernhardsdotter 2005]
- sandfly, Phlebotomus papatasi, infected; Leishmania major [Jacobson 2001]

KM (mM):
- 1.9 soluble starch pH 10.0, 40°C; Bacillus sp. (in: Bacteria) [Bernhardsdotter 2005]
- Km of soluble starch hydrolysis is 2.29 mg/ml, thermodynamics, overview SH3; Exiguobacterium sp. [Emampour 2015]

Specific activity (µmol/min/mg):
- 18.5 purified isozyme BAA; Bacillus sp. (in: Bacteria) [Bernhardsdotter 2005]

Temperature Stability [°C]:
- 35 1 h, purified isozyme BAA, 84.3% remaining activity; Bacillus sp. (in: Bacteria) [Bernhardsdotter 2005]
- 4 1 h, purified isozyme BAA, completely stable; Bacillus sp. (in: Bacteria) [Bernhardsdotter 2005]
- 55 1 h, purified isozyme BAA, inactivation in presence of Ca2+, 1.6% residual activity in absence of Ca2+; Bacillus sp. (in: Bacteria) [Bernhardsdotter 2005]
- 60 purified recombinant His-tagged enzyme, stable up to 30°C, the enzyme activity drops to 82%, 39%, and 16% after5 min at 40°C, 50°C, and 60°C, and to 41%, 15%, and 4% after 30 min, respectively SH3; Exiguobacterium sp. [Emampour 2015]

pH Optimum:
- 6.5 recombinant enzyme SH3; Exiguobacterium sp. [Emampour 2015]
- 7 10 depends strongly on the temperature; Bacillus sp. (in: Bacteria) [Bernhardsdotter 2005]

pH Range:
- 4 9 activity range, profile overview SH3; Exiguobacterium sp. [Emampour 2015]
- 7 10; Bacillus sp. (in: Bacteria) [Bernhardsdotter 2005]

Temperature Range [°C]:
- 80 41% of maximal activity at 0°C, 63%, 50%, 71%, 48%, 39%, 26%, and 14% at 20°C, 10°C, 40°C, 50°C, 60°C, 70°C, and 80°C, respectively SH3; Exiguobacterium sp. [Emampour 2015]

References:
[Graber 1989] Graber, M.; Combes, D. Effect of polyols on fungal alpha-amylase thermostability (1989), Enzyme Microb. Technol., 11, 673-677.
[Igarashi 1998] Igarashi, K.; Hatada, Y.; Hagihara, H.; Saeki, K.; Takaiwa, M.; Uemura, T.; Ara, K.; Ozaki, K.; Kawai, S.; Kobayashi, T.; Ito, S. Enzymatic properties of a novel liquefying alpha-amylase from an alkaliphilic Bacillus isolate and entire nucleotide and amino acid sequences (1998), Appl. Environ. Microbiol., 64, 3282-3289.
[Tajiri 1983] Tajiri, T.; Koba, Y.; Ueda, S. Amylase inhibitors produced by Streptomyces sp. No. 280 (1983), Agric. Biol. Chem., 47, 671-679.
[Ikawa 1998] Ikawa, K.; Araki, H.; Tsujino, Y.; Hayashi, Y.; Igarashi, K.; Hatada, Y.; Hagihara, H.; Ozawa, T.; Ozaki, K.; Kobayashi, T.; Ito, S. Hyperexpression of the gene for a Bacillus alpha-amylase in Bacillus subtilis cells: enzymatic properties and crystallization of the recombinant enzyme (1998), Biosci. Biotechnol. Biochem., 62, 1720-1725.
[Jacobson 2001] Jacobson, R.L.; Schlein, Y.; Eisenberger, C.L. The biological function of sand fly and Leishmania glycosidases (2001), Med. Microbiol. Immunol., 190, 51-55.
[Fitter 2001] Fitter, J.; Herrmann, R.; Dencher, N.A.; Blume, A.; Hauss, T. Activity and stability of a thermostable alpha-amylase compared to its mesophilic homologue: mechanisms of thermal adaptation (2001), Biochemistry, 40, 10723-10731.
[Rydberg 2002] Rydberg, E.H.; Li, C.; Maurus, R.; Overall, C.M.; Brayer, G.D.; Withers, S.G. Mechanistic analyses of catalysis in human pancreatic alpha-amylase: detailed kinetic and structural studies of mutants of three conserved carboxylic acids (2002), Biochemistry, 41, 4492-4502.
[Mar 2003] Mar, S.S.; Mori, H.; Lee, J.H.; Fukuda, K.; Saburi, W.; Fukuhara, A.; Okuyama, M.; Chiba, S.; Kimura, A. Purification, characterization, and sequence analysis of two alpha-amylase isoforms from azuki bean, Vigna angularis, showing different affinity towards beta-cyclodextrin sepharose (2003), Biosci. Biotechnol. Biochem., 67, 1080-1093.
[Suvd 2001] Suvd, D.; Fujimoto, Z.; Takase, K.; Matsumura, M.; Mizuno, H. Crystal structure of Bacillus stearothermophilus alpha-amylase: possible factors determining the thermostability (2001), J. Biochem., 129, 461-468.
[D'Amico 2003] D'Amico, S.; Gerday, C.; Feller, G. Temperature adaptation of proteins: engineering mesophilic-like activity and stability in a cold-adapted alpha-amylase (2003), J. Mol. Biol., 332, 981-988.
[Momma 2004] Momma, M.; Fujimoto, Z. Expression, crystallization and preliminary X-ray crystallographic studies of Klebsiella pneumoniae maltohexaose-producing alpha-amylase (2004), Acta Crystallogr. Sect. D, 60, 2352-2354.
[Fisher 2006] Fisher, S.Z.; Govindasamy, L.; Tu, C.; Agbandje-McKenna, M.; Silverman, D.N.; Rajaniemi, H.J.; McKenna, R. Structure of human salivary alpha-amylase crystallized in a C-centered monoclinic space group (2006), Acta Crystallogr. Sect. F, 62, 88-93.
[Yang 2004] Yang, S.J.; Lee, H.S.; Park, C.S.; Kim, Y.R.; Moon, T.W.; Park, K.H. Enzymatic analysis of an amylolytic enzyme from the hyperthermophilic archaeon Pyrococcus furiosus reveals its novel catalytic properties as both an alpha-amylase and a cyclodextrin-hydrolyzing enzyme (2004), Appl. Environ. Microbiol., 70, 5988-5995.
[Pelegrini 2006] Pelegrini, P.B.; Murad, A.M.; Grossi-de-Sa, M.F.; Mello, L.V.; Romeiro, L.A.; Noronha, E.F.; Caldas, R.A.; Franco, O.L. Structure and enzyme properties of Zabrotes subfasciatus alpha-amylase (2006), Arch. Insect Biochem. Physiol., 61, 77-86.
[Kandra 2005] Kandra, L.; Zajacz, A.; Remenyik, J.; Gyemant, G. Kinetic investigation of a new inhibitor for human salivary alpha-amylase (2005), Biochem. Biophys. Res. Commun., 334, 824-828.
[Fitter 2004] Fitter, J.; Haber-Pohlmeier, S. Structural stability and unfolding properties of thermostable bacterial alpha-amylases: a comparative study of homologous enzymes (2004), Biochemistry, 43, 9589-9599.
[Li 2005] Li, C.; Begum, A.; Numao, S.; Park, K.H.; Withers, S.G.; Brayer, G.D. Acarbose rearrangement mechanism implied by the kinetic and structural analysis of human pancreatic alpha-amylase in complex with analogues and their elongated counterparts (2005), Biochemistry, 44, 3347-3357.
[Das 2004] Das, K.; Doley, R.; Mukherjee, A.K. Purification and biochemical characterization of a thermostable, alkaliphilic, extracellular alpha-amylase from Bacillus subtilis DM-03, a strain isolated from the traditional fermented food of India (2004), Biotechnol. Appl. Biochem., 40, 291-298.
[Sakai 2004] Sakai, T.; Satake, H.; Minakata, H.; Takeda, M. Characterization of crustacean cardioactive peptide as a novel insect midgut factor: isolation, localization, and stimulation of alpha-amylase activity and gut contraction (2004), Endocrinology, 145, 5671-5678.
[Mitsuiki 2005] Mitsuiki, S.; Mukae, K.; Sakai, M.; Goto, M.; Hayashida, S.; Furukawa, K. Comparative characterization of raw starch hydrolyzing a-amylases from various Bacillus strains (2005), Enzyme Microb. Technol., 37, 410-416.
[Yoon 2005] Yoon, S.; Robyt, J.F. Activation and stabilization of 10 starch-degrading enzymes by Triton X-100, polyethylene glycols, and polyvinyl alcohols (2005), Enzyme Microb. Technol., 37, 556-562.
[Mizuno 2004] Mizuno, M.; Tonozuka, T.; Uechi, A.; Ohtaki, A.; Ichikawa, K.; Kamitori, S.; Nishikawa, A.; Sakano, Y. The crystal structure of Thermoactinomyces vulgaris R-47 alpha-amylase II (TVA II) complexed with transglycosylated product (2004), Eur. J. Biochem., 271, 2530-2538.
[Matsubara 2004] Matsubara, T.; Ben Ammar, Y.; Anindyawati, T.; Yamamoto, S.; Ito, K.; Iizuka, M.; Minamiura, N. Degradation of raw starch granules by alpha-amylase purified from culture of Aspergillus awamori KT-11 (2004), J. Biochem. Mol. Biol., 37, 422-428.
[Bernhardsdotter 2005] Bernhardsdotter, E.C.; Ng, J.D.; Garriott, O.K.; Pusey, M.L. Enzymic properties of an alkaline chelator-resistant alpha-amylase from an alkaliphilic Bacillus sp. isolate L1711 (2005), Process Biochem., 40, 2401-2408.
[Zhuo 2004] Zhuo, H.; Payan, F.; Qian, M. Crystal structure of the pig pancreatic alpha-amylase complexed with rho-nitrophenyl-alpha-D-maltoside-flexibility in the active site (2004), Protein J., 23, 379-387.
[Lyhne-Iversen 2006] Lyhne-Iversen, L.; Hobley, T.J.; Kaasgaard, S.G.; Harris, P. Structure of Bacillus halmapalus alpha-amylase crystallized with and without the substrate analogue acarbose and maltose (2006), Acta Crystallogr. Sect. F, 62, 849-854.
[Bijttebier 2007] Bijttebier, A.; Goesaert, H.; Delcour, J.A. Temperature impacts the multiple attack action of amylases (2007), Biomacromolecules, 8, 765-772.
[Alikhajeh 2007] Alikhajeh, J.; Khajeh, K.; Naderi-Manesh, M.; Ranjbar, B.; Sajedi, R.H.; Naderi-Manesh, H. Kinetic analysis, structural studies and prediction of pKa values of Bacillus KR-8104 alpha-amylase: The determinants of pH-activity profile (2007), Enzyme Microb. Technol., 41, 337-345.
[Bozonnet 2007] Bozonnet, S.; Jensen, M.T.; Nielsen, M.M.; Aghajari, N.; Jensen, M.H.; Kramhoft, B.; Willemoes, M.; Tranier, S.; Haser, R.; Svensson, B. The pair of sugar tongs site on the non-catalytic domain C of barley alpha-amylase participates in substrate binding and activity (2007), FEBS J., 274, 5055-5067.
[Saltzmann 2006] Saltzmann, K.D.; Saltzmann, K.A.; Neal, J.J.; Scharf, M.E.; Bennett, G.W. Characterization of BGTG-1, a tergal gland-secreted alpha-amylase, from the German cockroach, Blattella germanica (L.) (2006), Insect Mol. Biol., 15, 425-433.
[Junior 2006] Junior, A.V.; do Nascimento, J.R.; Lajolo, F.M. Molecular cloning and characterization of an alpha-amylase occurring in the pulp of ripening bananas and its expression in Pichia pastoris (2006), J. Agric. Food Chem., 54, 8222-8228.
[Suganuma 2007] Suganuma, T.; Fujita, K.; Kitahara, K. Some distinguishable properties between acid-stable and neutral types of alpha-amylases from acid-producing koji (2007), J. Biosci. Bioeng., 104, 353-362.
[Toledo 2007] Toledo, A.L.; Severo, J.B.; Souza, R.R.; Campos, E.S.; Santana, J.C.; Tambourgi, E.B. Purification by expanded bed adsorption and characterization of alpha-amylase FORILASE NTL from A. niger (2007), J. Chromatogr. B, 846, 51-56.
[Conforti 2008] Conforti, F.; Vaccaro, A.; Loizzo, M.R.; Statti, G.A.; Autelitano, G.; Menichini, F. Effects on free radicals and inhibition of alpha-amylase of Cardamine battagliae (Cruciferae), an apoendemic Calabrian (southern Italy) plant (2008), Nat. Prod. Res., 22, 101-107.
[Konsoula 2008] Konsoula, Z.; Liakopoulou-Kyriakides, M.; Perysinakis, A.; Chira, P.; Afendra, A.; Drainas, C.; Kyriakidis, D.A. Heterologous expression of a hyperthermophilic alpha-amylase in xanthan gum producing Xanthomonas campestris cells (2008), Appl. Biochem. Biotechnol., 149, 99-108.
[Uma Maheswar Rao 2008] Uma Maheswar Rao, J.L.; Satyanarayana, T. Biophysical and biochemical characterization of a hyperthermostable and Ca2+ -independent alpha-amylase of an extreme thermophile Geobacillus thermoleovorans (2008), Appl. Biochem. Biotechnol., 150, 205-219.
[Gyemant 2009] Gyemant, G.; Zajacz, A.; Becsi, B.; Ragunath, C.; Ramasubbu, N.; Erdodi, F.; Batta, G.; Kandra, L. Evidence for pentagalloyl glucose binding to human salivary alpha-amylase through aromatic amino acid residues (2009), Biochim. Biophys. Acta, 1794, 291-296.
[Tripathi 2008] Tripathi, P.; Hofmann, H.; Kayastha, A.M.; Ulbrich-Hofmann, R. Conformational stability and integrity of alpha-amylase from mung beans: evidence of kinetic intermediate in GdmCl-induced unfolding (2008), Biophys. Chem., 137, 95-99.
[Tee 2009] Tee, B.L.; Kaletunc, G. Immobilization of a thermostable alpha-amylase by covalent binding to an alginate matrix increases high temperature usability (2009), Biotechnol. Prog., 25, 436-445.
[Nikapitiya 2009] Nikapitiya, C.; Oh, C.; Whang, I.; Kim, C.G.; Lee, Y.H.; Kim, S.J.; Lee, J. Molecular characterization, gene expression analysis and biochemical properties of alpha-amylase from the disk abalone, Haliotis discus discus (2009), Comp. Biochem. Physiol. B, 152, 271-281.
[Gopal 2008] Gopal, B.A.; Singh, S.A.; Muralikrishna, G. Porcine pancreatic alpha amylase and its isoforms--effect of deglycosylation by peptide-N-glycosidase F (2008), Int. J. Biol. Macromol., 43, 100-105.
[Ben Abdelmalek-Khedher 2008] Ben Abdelmalek-Khedher, I.; Urdaci, M.C.; Limam, F.; Schmitter, J.M.; Marzouki, M.N.; Bressollier, P. Purification, characterization, and partial primary sequence of a major-maltotriose-producing alpha-amylase, ScAmy43, from Sclerotinia sclerotiorum (2008), J. Microbiol. Biotechnol., 18, 1555-1563.
[Ragunath 2008] Ragunath, C.; Manuel, S.G.; Venkataraman, V.; Sait, H.B.; Kasinathan, C.; Ramasubbu, N. Probing the role of aromatic residues at the secondary saccharide-binding sites of human salivary alpha-amylase in substrate hydrolysis and bacterial binding (2008), J. Mol. Biol., 384, 1232-1248.
[Ghalanbor 2008] Ghalanbor, Z.; Ghaemi, N.; Marashi, S.A.; Amanlou, M.; Habibi-Rezaei, M.; Khajeh, K.; Ranjbar, B. Binding of Tris to Bacillus licheniformis alpha-amylase can affect its starch hydrolysis activity (2008), Protein Pept. Lett., 15, 212-214.
[Hmidet 2010] Hmidet, N.; Maalej, H.; Haddar, A.; Nasri, M. A Novel alpha-amylase from Bacillus mojavensis A21: Purification and biochemical characterization (2010), Appl. Biochem. Biotechnol., 162, 1018-1030.
[Larson 2010] Larson, S.B.; Day, J.S.; McPherson, A. X-ray crystallographic analyses of pig pancreatic alpha-amylase with limit dextrin, oligosaccharide, and alpha-cyclodextrin (2010), Biochemistry, 49, 3101-3115.
[Narita 2009] Narita, Y.; Inouye, K. Kinetic analysis and mechanism on the inhibition of chlorogenic acid and its components against porcine pancreas alpha-amylase isozymes I and II (2009), J. Agric. Food Chem., 57, 9218-9225.
[Priyadharshini 2010a] Priyadharshini, R.; Hemalatha, D.; Gunasekaran, P. Role of Val289 residue in the alpha-amylase of Bacillus amyloliquefaciens MTCC 610: An analysis by site directed mutagenesis (2010), J. Microbiol. Biotechnol., 20, 563-568.
[Siddiqui 2010] Siddiqui, K.S.; Poljak, A.; De Francisci, D.; Guerriero, G.; Pilak, O.; Burg, D.; Raftery, M.J.; Parkin, D.M.; Trewhella, J.; Cavicchioli, R. A chemically modified alpha-amylase with a molten-globule state has entropically driven enhanced thermal stability (2010), Protein Eng. Des. Sel., 23, 769-780.
[Hostinova 2010] Hostinova, E.; Janecek, S.; Gasperik, J. Gene sequence, bioinformatics and enzymatic characterization of alpha-amylase from Saccharomycopsis fibuligera KZ (2010), Protein J., 29, 355-364.
[Koropatkin 2010] Koropatkin, N.M.; Smith, T.J. SusG: a unique cell-membrane-associated alpha-amylase from a prominent human gut symbiont targets complex starch molecules (2010), Structure, 18, 200-215.
[Ellen 2009] Ellen, A.F.; Albers, S.V.; Driessen, A.J. Comparative study of the extracellular proteome of Sulfolobus species reveals limited secretion. (2009), Extremophiles, 14, 87-98.
[Worthington 2003] Worthington, P.; Hoang, V.; Perez-Pomares, F.; Blum, P. Targeted disruption of the alpha-amylase gene in the hyperthermophilic archaeon Sulfolobus solfataricus (2003), J. Bacteriol., 185, 482-488.
[Lim 2007] Lim, J.K.; Lee, H.S.; Kim, Y.J.; Bae, S.S.; Jeon, J.H.; Kang, S.G.; Lee, J.H. Critical factors to high thermostability of an alpha-amylase from hyperthermophilic archaeon Thermococcus onnurineus NA1 (2007), J. Microbiol. Biotechnol., 17, 1242-1248.
[Onodera 2013] Onodera, M.; Yatsunami, R.; Tsukimura, W.; Fukui, T.; Nakasone, K.; Takashina, T.; Nakamura, S. Gene analysis, expression, and characterization of an intracellular alpha-amylase from the extremely halophilic archaeon Haloarcula japonica (2013), Biosci. Biotechnol. Biochem., 77, 281-288.
[Li 2004] Li, M.; Peeples, T.L. Purification of hyperthermophilic archaeal amylolytic enzyme (MJA1) using thermoseparating aqueous two-phase systems (2004), J. Chromatogr. B, 807, 69-74.
[Choi KH 2015] Choi KH, Cha J. Membrane-bound amylopullulanase is essential for starch metabolism of Sulfolobus acidocaldarius DSM639 (2015), Extremophiles, 19, 909-920.
[Hameed 2017] Hameed, U.; Price, I.; Ikram-Ul-Ha, I.; Ke, A.; Wilson, D.; Mirza, O. Functional characterization and crystal structure of thermostable amylase from Thermotoga petrophila, reveals high thermostability and an unusual form of dimerization (2017), Biochim. Biophys. Acta, 1865, 1237-1245 .
[Kim 2017] Kim, S.M.; Park, H.; Choi, J.I. Cloning and characterization of cold-adapted alpha-amylase from antarctic Arthrobacter agilis (2017), Appl. Biochem. Biotechnol., 181, 1048-1059 .
[Zhou 2018] Zhou, J.; Li, Z.; Zhang, H.; Wu, J.; Ye, X.; Dong, W.; Jiang, M.; Huang, Y.; Cui, Z. Novel maltogenic amylase CoMA from Corallococcus sp. strain EGB catalyzes the conversion of maltooligosaccharides and soluble starch to maltose (2018), Appl. Environ. Microbiol., 84, e00152-18 .
[Bhide 2015] Bhide, A.J.; Channale, S.M.; Patil, S.S.; Gupta, V.S.; Ramasamy, S.; Giri, A.P. Biochemical, structural and functional diversity between two digestive alpha-amylases from Helicoverpa armigera (2015), Biochim. Biophys. Acta, 1850, 1719-1728 .
[Li 2018] Li, S.; Yang, Q.; Tang, B.; Chen, A. Improvement of enzymatic properties of Rhizopus oryzae alpha-amylase by site-saturation mutagenesis of histidine 286 (2018), Enzyme Microb. Technol., 117, 96-102 .
[Dou 2018] Dou, S.; Chi, N.; Zhou, X.; Zhang, Q.; Pang, F.; Xiu, Z. Molecular cloning, expression, and biochemical characterization of a novel cold-active alpha-amylase from Bacillus sp. dsh19-1 (2018), Extremophiles, 22, 739-749 .
[Channale 2016] Channale, S.M.; Bhide, A.J.; Yadav, Y.; Kashyap, G.; Pawar, P.K.; Maheshwari, V.L.; Ramasamy, S.; Giri, A.P. Characterization of two coleopteran alpha-amylases and molecular insights into their differential inhibition by synthetic alpha-amylase inhibitor, acarbose (2016), Insect Biochem. Mol. Biol., 74, 1-11 .
[Myers 2018] Myers, A.J.; Gondhalekar, A.D.; Fardisi, M.; Pluchar, K.D.; Saltzmann, K.D.; Bennett, G.W.; Scharf, M.E. RNA interference and functional characterization of a tergal gland alpha amylase in the German cockroach, Blattella germanica L. (2018), Insect Mol. Biol., 27, 143-153 .
[Du 2018] Du, R.; Song, Q.; Zhang, Q.; Zhao, F.; Kim, R.C.; Zhou, Z.; Han, Y. Purification and characterization of novel thermostable and Ca-independent alpha-amylase produced by Bacillus amyloliquefaciens BH072 (2018), Int. J. Biol. Macromol., 115, 1151-1156 .
[Zhao 2018] Zhao, L.; Wang, F.; Lu, Q.; Liu, R.; Tian, J.; Huang, Y. Study on interaction between human salivary alpha-amylase and Sorghum procyanidin tetramer binding characteristics and structural analysis (2018), Int. J. Biol. Macromol., 118, 1136-1141 .
[Wang 2018] Wang, M.; Shi, J.; Wang, L.; Hu, Y.; Ye, X.; Liu, D.; Chen, J. Inhibitory kinetics and mechanism of flavonoids from lotus (Nelumbo nucifera Gaertn.) leaf against pancreatic alpha-amylase (2018), Int. J. Biol. Macromol., 120, 2589-2596 .
[Wang 2019] Wang, Y.C.; Zhao, N.; Ma, J.W.; Liu, J.; Yan, Q.J.; Jiang, Z.Q. High-level expression of a novel alpha-amylase from Thermomyces dupontii in Pichia pastoris and its application in maltose syrup production (2019), Int. J. Biol. Macromol., 127, 683-692 .
[Jung 2019] Jung, J.H.; An, Y.K.; Son, S.Y.; Jeong, S.Y.; Seo, D.H.; Kim, M.K.; Park, C.S. Characterization of a novel extracellular alpha-amylase from Ruminococcus bromii ATCC 27255 with neopullulanase-like activity (2019), Int. J. Biol. Macromol., 130, 605-614 .
[Allala 2019] Allala, F.; Bouacem, K.; Boucherba, N.; Azzouz, Z.; Mechri, S.; Sahnoun, M.; Benallaoua, S.; Hacene, H.; Jaouadi, B.; Bouanane-Darenfed, A. Purification, biochemical, and molecular characterization of a novel extracellular thermostable and alkaline alpha-amylase from Tepidimonas fonticaldi strain HB23 (2019), Int. J. Biol. Macromol., 132, 558-574 .
[Homaei 2016] Homaei, A.; Ghanbarzadeh, M.; Monsef, F. Biochemical features and kinetic properties of alpha-amylases from marine organisms (2016), Int. J. Biol. Macromol., 83, 306-314 .
[Santorelli 2016] Santorelli, M.; Maurelli, L.; Pocsfalvi, G.; Fiume, I.; Squillaci, G.; La Cara, F.; Del Monaco, G.; Morana, A. Isolation and characterisation of a novel alpha-amylase from the extreme haloarchaeon Haloterrigena turkmenica (2016), Int. J. Biol. Macromol., 92, 174-184 .
[Lee 2016] Lee, H.W.; Jeon, H.Y.; Choi, H.J.; Kim, N.R.; Choung, W.J.; Koo, Y.S.; Ko, D.S.; You, S.; Shim, J.H. Characterization and application of BiLA, a psychrophilic alpha-amylase from Bifidobacterium longum (2016), J. Agric. Food Chem., 64, 2709-2718 .
[Roy 2015] Roy, J.K.; Manhar, A.K.; Nath, D.; Mandal, M.; Mukherjee, A.K. Cloning and extracellular expression of a raw starch digesting alpha-amylase (Blamy-I) and its application in bioethanol production from a non-conventional source of starch (2015), J. Basic Microbiol., 55, 1287-1298 .
[Roohi 2018] Roohi, A.; Kuddus, M. Strain improvement studies on Microbacterium foliorum GA2 for production of alpha-amylase in solid state fermentation Biochemical characteristics and wash performance analysis at low temperatures (2018), J. Gen. Appl. Microbiol., 63, 347-354 .
[Parashar 2016] Parashar, D.; Satyanarayana, T. A chimeric alpha-amylase engineered from Bacillus acidicola and Geobacillus thermoleovorans with improved thermostability and catalytic efficiency (2016), J. Ind. Microbiol. Biotechnol., 43, 473-484 .
[Emampour 2015] Emampour, M.; Noghabi, K.; Zahiri, H. Molecular cloning and biochemical characterization of a novel cold-adapted alpha-amylase with multiple extremozyme characteristics (2015), J. Mol. Catal. B, 111, 79-86 .
[Yang 2016] Yang, J.; Li, L.; Xiao, Y.; Li, J.; Long, L.; Wang, F.; Zhang, S. Identification and thermoadaptation engineering of thermostability conferring residue of deep sea bacterial alpha-amylase AMY121 (2016), J. Mol. Catal. B, 126, 56-63 .
[Ral 2016] Ral, J.P.; Whan, A.; Larroque, O.; Leyne, E.; Pritchard, J.; Dielen, A.S.; Howitt, C.A.; Morell, M.K.; Newberry, M. Engineering high alpha-amylase levels in wheat grain lowers Falling Number but improves baking properties (2016), Plant Biotechnol. J., 14, 364-376 .
[Arabaci 2018] Arabaci, N.; Arikan, B. Isolation and characterization of a cold-active, alkaline, detergent stable alpha-amylase from a novel bacterium Bacillus subtilis N8 (2018), Prep. Biochem. Biotechnol., 48, 419-426 .
[Sanchez 2019] Sanchez, A.C.; Ravanal, M.C.; Andrews, B.A.; Asenjo, J.A. Heterologous expression and biochemical characterization of a novel cold-active alpha-amylase from the Antarctic bacteria Pseudoalteromonas sp. 2-3 (2019), Protein Expr. Purif., 155, 78-85 .